C1b-C2b:*-*:C1b+C1b-C2b+C2b; C1b-C2b:*-*:C1b+C5a-C2b+C2c; C1b-C2b:*-*:C1b+C6a-C2b+C6a; C5a-C2c:O5a+*-*+N1a:C1b+C6a-C2b+C6a
KEGG reaction class RC00208 (atom-type changes at the reaction centre, the different atoms and the matched atoms)

## Substrate-product pairs
  2-Oxoadipate / 2-Aminomuconate

## Reactions
  2-Oxoadipate + Ammonia + NAD+ <=> 2-Aminomuconate + NADH + H+ + H2O (R01937)
  2-Oxoadipate + Ammonia + NADP+ <=> 2-Aminomuconate + NADPH + H+ + H2O (R01938)

## Pathways
  Tryptophan metabolism (rn00380)
  Metabolic pathways (rn01100)
